MNXR193197: reaction in the MetaNetX namespace

Reaction: S-adenosyl-L-homocysteine (MNXM1102167) + 2 H(+) (MNXM1) + (+)-N-methylpseudoephedrine (MNXM30136) = S-adenosyl-L-methionine (MNXM1363767) + (1S,2S)-pseudoephedrine (MNXM7716)
Mass and charge balanced.
Compounds:
- S-adenosyl-L-homocysteine (MNXM1102167; chebi:57856), C14H20N6O5S, charge 0, SMILES NC1=NC=NC2=C1N=CN2[C@@H]1O[C@H](CSCC[C@H]([NH3+])C(=O)[O-])[C@@H](O)[C@H]1O
- H(+) (MNXM1; mnx:PROTON), H, charge 1, SMILES [H+]
- (+)-N-methylpseudoephedrine (MNXM30136; chebi:81373), C11H17NO, charge 0, SMILES C[C@@H]([C@@H](O)C1=CC=CC=C1)N(C)C
- S-adenosyl-L-methionine (MNXM1363767; chebi:59789), C15H23N6O5S, charge 1, SMILES C[S+](CC[C@H]([NH3+])C(=O)[O-])C[C@H]1O[C@@H](N2C=NC3=C2N=CN=C3N)[C@H](O)[C@@H]1O
- (1S,2S)-pseudoephedrine (MNXM7716; chebi:132296), C10H16NO, charge 1, SMILES C[NH2+][C@@H](C)[C@@H](O)C1=CC=CC=C1
EC numbers: 2.1.1.M76

The same reaction in each source database:
- MetaCyc RXN-21529: S-adenosyl-L-methionine + (1S,2S)-pseudoephedrine => S-adenosyl-L-homocysteine + (+)-(1S,2S)-N-methylpseudoephedrine + H+
